microRNA: hsa-miR-4786-5p
Species: Mus musculus
Database: miRTarBase
Content: experimentally tested microRNA to target interactions; genes are those of the organism named

Weak evidence from HITS-CLIP聽, PMID 24038734 (9):
Ccdc117, H6pd, Serping1, Lhx4, Aldoa, Socs6, Kras, Vsig2, Acbd7
